ADX-47273
Type: synthetic organic

Targets:
mGlu5 receptor [GRM5] (allosteric modulator, positive; pEC50 6.8; human; PMID 22884720)
mGlu5 receptor [Grm5] (allosteric modulator, positive; pIC50 6.5; rat)
mGlu5 receptor [Grm5] (allosteric modulator, positive; pEC50 7.3; rat; PMID 22884720)
mGlu5 receptor [Grm5] (allosteric modulator, positive; pKi 5.4; rat; PMID 22884720)